# LY-2157299
Type: chemical
Organism: Homo sapiens
Identifier: CHEBI:137064

Targets:
1. LY-2157299 (chemical) down-regulates TGFBR1 by chemical inhibition. PMID 18039567, Other
2. LY-2157299 (chemical) down-regulates TGFBR2 by chemical inhibition. Other